Organism: Homo sapiens
Source: CollecTRI2
Regulator class: DNA-binding transcription factor
Content: signed links from curated resources and from text mining of abstracts (ExTRI2); counts in brackets are statements of an increase or a decrease

Activated targets (4):
- MADCAM1 (mucosal vascular addressin cell adhesion molecule 1): ExTRI2, SIGNOR, GEREDB (8 up, 1 down); PMID 10790368, 10926756, 30591532, 30891037, 25320278
- CDKN1A (cyclin dependent kinase inhibitor 1A): ExTRI2 (2 up, 0 down); PMID 30089653
- BMP2 (bone morphogenetic protein 2): ExTRI2; PMID 30089653
- BMPR2 (bone morphogenetic protein receptor type 2): ExTRI2; PMID 30089653

Repressed targets (3):
- LYVE1 (lymphatic vessel endothelial hyaluronan receptor 1): ExTRI2; PMID 21705651
- PDPN (podoplanin): ExTRI2; PMID 21705651
- SOX2 (SRY-box transcription factor 2): ExTRI2; PMID 30089653, 38187542

Targets with no sign in the literature, given a positive sign by the database's default rules (15):
- AKT1 (AKT serine/threonine kinase 1): ExTRI2; PMID 9165223
- DLX2 (distal-less homeobox 2): ExTRI2; PMID 38187542
- EGR1 (early growth response 1): TRRUST; PMID 21968973
- GRHL3 (grainyhead like transcription factor 3): ExTRI2; PMID 38187542
- ID3 (inhibitor of DNA binding 3): ExTRI2; PMID 38187542
- NFIX (nuclear factor I X): ExTRI2; PMID 38187542
- PIM1 (Pim-1 proto-oncogene, serine/threonine kinase): ExTRI2; PMID 36260562, 9165223
- PITX1 (paired like homeodomain 1): ExTRI2; PMID 38187542
- PITX2 (paired like homeodomain 2): ExTRI2; PMID 38187542
- RUNX1 (RUNX family transcription factor 1): ExTRI2; PMID 38187542
- TBX1 (T-box transcription factor 1): ExTRI2; PMID 38187542
- TBX3 (T-box transcription factor 3): ExTRI2; PMID 36260562, 9165223
- TP63 (tumor protein p63): ExTRI2; PMID 38187542
- ULK1 (unc-51 like autophagy activating kinase 1): ExTRI2; PMID 37095209
- ZNF536 (zinc finger protein 536): ExTRI2; PMID 38187542

Regulator: NKX2-3 (NK2 homeobox 3)
